# alpha-Kdo-(2->8)-alpha-Kdo-(2->4)-alpha-Kdo-(2->6)-lipid IVA
KEGG glycan G13060
Also called: (GlcN)2 (Kdo)3 (P)2 (acyl)4

[Properties]
  Composition: (GlcN)2 (Kdo)3 (P)2 (acyl)4

[Comment]
  Same as: C19875

[References]
  Lobau S et al. Molecular cloning, sequence analysis, and functional characterization of the lipopolysaccharide biosynthetic gene kdtA encoding 3-deoxy-alpha-D-manno-octulosonic acid transferase of Chlamydia pneumoniae strain TW-183. Mol Microbiol 18:391-9 (1995) PMID:8748024
